Murein Biosynthesis in Escherichia coli IAI1
Subsystem of iECIAI1_1343, a genome-scale metabolic model of Escherichia coli IAI1. It holds 15 reactions and 10 genes.
The model file names no subsystems; reactions are grouped by the subsystem or pathway that their identifiers have in BiGG, VMH, KEGG or MetaCyc, so a group may be only a fragment of its pathway.

reaction | equation | compartment | EC | gene rule | PMID
MPTG: Murein polymerizing transglycosylase | 2 Undecaprenyl-diphospho-N-acetylmuramoyl-(N-acetylglucosamine)-L-ala-D-glu-meso-2,6-diaminopimeloyl-D-ala-D-ala [cytosol] -> 2 H+ [cytosol] + Two linked disacharide pentapeptide murein units (uncrosslinked, middle of chain) [periplasm] + 2 Undecaprenyl diphosphate [cytosol] | several | - | (mrcA and mviN) or (mrcB and mviN) or (mviN and pbpC) | -
MCTP1App: Murein crosslinking transpeptidase 1A:(A2pm->D-ala) (periplasm) | Two linked disacharide pentapeptide murein units (uncrosslinked, middle of chain) -> D-Alanine + Two disacharide linked murein units, pentapeptide crosslinked tetrapeptide (A2pm->D-ala) (middle of chain) | periplasm | - | ftsI or mrdA or mrcB or mrcA | -
MDDCP1pp: Murein D,D-carboxypeptidase (murein5px4p) (periplasm) | H2O + Two disacharide linked murein units, pentapeptide crosslinked tetrapeptide (A2pm->D-ala) (middle of chain) -> D-Alanine + Two disacharide linked murein units, tetrapeptide corsslinked tetrapeptide (A2pm->D-ala) (middle of chain) | periplasm | 3.4.16.4 | dacA or dacB or dacC or dacD | -
MLDCP1App: Murein L,D-carboxypeptidase (murein5px4p) (periplasm) | H2O + Two disacharide linked murein units, pentapeptide crosslinked tetrapeptide (A2pm->D-ala) (middle of chain) -> D-Alanyl-D-alanine + Two disacharide linked murein units, tripeptide crosslinked tetrapeptide (A2pm->D-ala) (middle of chain) | periplasm | 3.4.17.13 | - | -
MCTP1Bpp: Murein crosslinking transpeptidase 1B:(A2pm->A2pm) (periplasm) | Two linked disacharide pentapeptide murein units (uncrosslinked, middle of chain) -> D-Alanyl-D-alanine + Two disacharide linked murein units, pentapeptide corsslinked tripeptide (A2pm->A2pm) (middle of chain) | periplasm | - | mrcB or mrcA | -
MLDCP3App: Murein L,D-carboxypeptidase (murein5px3p) (periplasm) | H2O + Two disacharide linked murein units, pentapeptide corsslinked tripeptide (A2pm->A2pm) (middle of chain) -> D-Alanyl-D-alanine + Two disacharide linked murein units, tripeptide crosslinked tripeptide (A2pm->A2pm) (middle of chain) | periplasm | 3.4.17.13 | - | -
MDDCP3pp: Murein D,D-carboxypeptidase (murein5p5p) (periplasm) | H2O + Two linked disacharide pentapeptide murein units (uncrosslinked, middle of chain) -> D-Alanine + Two linked disacharide pentapeptide and tetrapeptide murein units (uncrosslinked, middle of chain) | periplasm | 3.4.16.4 | dacA or dacB or dacC or dacD | -
MDDCP4pp: Murein D,D-carboxypeptidase (murein5p4p) (periplasm) | H2O + Two linked disacharide pentapeptide and tetrapeptide murein units (uncrosslinked, middle of chain) -> D-Alanine + Two linked disacharide tetrapeptide murein units (uncrosslinked, middle of chain) | periplasm | 3.4.16.4 | dacA or dacB or dacC or dacD | -
MLDCP1Bpp: Murein L,D-carboxypeptidase (murein4p4p) (periplasm) | H2O + Two linked disacharide tetrapeptide murein units (uncrosslinked, middle of chain) -> D-Alanine + Two linked disacharide tetrapeptide and tripeptide murein units (uncrosslinked, middle of chain) | periplasm | 3.4.17.13 | - | -
MLDCP2Bpp: Murein L,D-carboxypeptidase (murein4p3p) (periplasm) | H2O + Two linked disacharide tetrapeptide and tripeptide murein units (uncrosslinked, middle of chain) -> D-Alanine + Two linked disacharide tripeptide murein units (uncrosslinked, middle of chain) | periplasm | 3.4.17.13 | - | -
MLDCP2App: Murein L,D-carboxypeptidase (murein5p5p) (periplasm) | H2O + Two linked disacharide pentapeptide murein units (uncrosslinked, middle of chain) -> D-Alanyl-D-alanine + Two linked disacharide pentapeptide and tripeptide murein units (uncrosslinked, middle of chain) | periplasm | 3.4.17.13 | - | -
MDDCP5pp: Murein D,D-carboxypeptidase (murein5p3p) (periplasm) | H2O + Two linked disacharide pentapeptide and tripeptide murein units (uncrosslinked, middle of chain) -> D-Alanine + Two linked disacharide tetrapeptide and tripeptide murein units (uncrosslinked, middle of chain) | periplasm | 3.4.16.4 | dacA or dacB or dacC or dacD | -
MPTG2: Murein polymerizing transglycosylase 2 (three linked units) | Two linked disacharide pentapeptide murein units (uncrosslinked, middle of chain) [periplasm] + Undecaprenyl-diphospho-N-acetylmuramoyl-(N-acetylglucosamine)-L-ala-D-glu-meso-2,6-diaminopimeloyl-D-ala-D-ala [cytosol] -> H+ [cytosol] + Three linked disacharide pentapeptide murein units (uncrosslinked, middle of chain) [periplasm] + Undecaprenyl diphosphate [cytosol] | several | - | (mrcA and mviN) or (mrcB and mviN) or (mviN and pbpC) | -
MCTP2App: Murein crosslinking transpeptidase 1A:(A2pm->D-ala) (periplasm) | Three linked disacharide pentapeptide murein units (uncrosslinked, middle of chain) -> 2 D-Alanine + Three disacharide linked murein units (pentapeptide crosslinked tetrapeptide (A2pm->D-ala) tetrapeptide corsslinked tetrapeptide (A2pm->D-ala)) (middle of chain) | periplasm | - | ftsI or mrdA or mrcA or mrcB | -
MDDCP2pp: Murein D,D-carboxypeptidase (murein5px4px4p) (periplasm) | H2O + Three disacharide linked murein units (pentapeptide crosslinked tetrapeptide (A2pm->D-ala) tetrapeptide corsslinked tetrapeptide (A2pm->D-ala)) (middle of chain) -> D-Alanine + Three disacharide linked murein units (tetrapeptide crosslinked tetrapeptide (A2pm->D-ala) & tetrapeptide corsslinked tetrapeptide (A2pm->D-ala)) (middle of chain) | periplasm | 3.4.16.4 | dacA or dacB or dacC or dacD | -